IMP biosynthesis via de novo pathway in Chloroflexus aggregans (strain MD-66 / DSM 9485)

Class: Purine metabolism

Sub-pathway: 5-amino-1-(5-phospho-D-ribosyl)imidazole-4-carboxamide from 5-amino-1-(5-phospho-D-ribosyl)imidazole-4-carboxylate
Step 1 of 2: Phosphoribosylaminoimidazole-succinocarboxamide synthase, gene purC (Cagg_2183), UniProt B8GCM2, EC 6.3.2.6
  5-amino-1-(5-phospho-D-ribosyl)imidazole-4-carboxylate + L-aspartate + ATP = (2S)-2-[5-amino-1-(5-phospho-beta-D-ribosyl)imidazole-4-carboxamido]succinate + ADP + phosphate + 2 H(+) [RHEA:22628]
  Evidence for the pathway: by sequence model
